MNXR111399: N-sulfoglucosamine sulfohydrolase

Reaction: sulfate (MNXM58) + G13037 (MNXM9287) = G13036 (MNXM9281) + H2O (WATER)
Not balanced or not checked.
Compounds:
- sulfate (MNXM58; chebi:16189), O4S, charge -2, SMILES O=S(=O)([O-])[O-]
- G13037 (MNXM9287; keggG:G13037)
- G13036 (MNXM9281; keggG:G13036)
- H2O (WATER; mnx:WATER), H2O, charge 0, SMILES [H]O[H]
EC numbers: 3.10.1.1 (N-sulfoglucosamine sulfohydrolase)

The same reaction in each source database:
- KEGG R07814: G13036 + H2O <=> G13037 + Sulfate
